Reaction class: C1a-C1b:*-S4a:C5a-C1c; C5a-C1c:*-*:C1a+C6a+O5a-C1b+C6a+O1a
KEGG reaction class RC01785 (atom-type changes at the reaction centre, the different atoms and the matched atoms)

Substrate-product pairs
Pyruvate / (2R)-3-Sulfolactate

Reactions
(2R)-3-Sulfolactate <=> Pyruvate + HSO3- (R07633)

Pathways
Cysteine and methionine metabolism (rn00270)
Sulfoquinovose metabolism (rn00566)
Metabolic pathways (rn01100)

Orthologs
(2R)-sulfolactate sulfo-lyase subunit alpha [EC:4.4.1.24] (K16845)
(2R)-sulfolactate sulfo-lyase subunit beta [EC:4.4.1.24] (K16846)
